DNA2 (SGD:S000001207)
Organism: Saccharomyces cerevisiae S288C
Type: Gene Ontology causal activity model

Annotated activities:
- DNA2 has 5'-flap endonuclease activity [direct assay: PMID 15448135]
- DNA2 has DNA helicase activity [direct assay: PMID 7644470]
- DNA2 acts in DNA repair [mutant phenotype: PMID 10101169]
- DNA2 acts in DNA-templated DNA replication [mutant phenotype: PMID 7592912]
- DNA2 acts in telomere maintenance [mutant phenotype: PMID 12024033]
- DNA2 acts in lagging strand elongation [mutant phenotype: PMID 10101169]
- DNA2 acts in DNA double-strand break processing [mutant phenotype: PMID 18805091]
- DNA2 acts in meiotic DNA double-strand break processing [genetic interaction: PMID 20150422]
- DNA2 has single-stranded DNA endonuclease activity [direct assay: PMID 9756935]
Other statements:
- DNA2 (located in chromosome, telomeric region) [direct assay: PMID 12024033]
- DNA2 (located in cytoplasm) [direct assay: PMID 19520826]
- DNA2 (located in nucleus) [high throughput direct assay: PMID 22842922]